MNXR101652: Mannosyl-oligosaccharide 1,2-alpha-mannosidase, endoplasmic reticulum

Reaction: D-mannose + (alpha-D-mannosyl)7-beta-D-mannosyl-diacetylchitobiosyl-L-asparagine, isoform B (protein) = (alpha-D-mannosyl)8-beta-D-mannosyl-diacetylchitobiosyl-L-asparagine (protein) + H2O
Not balanced or not checked.
Compounds:
- D-mannose (MNXM1364107; chebi:4208), C6H12O6, charge 0, SMILES OC[C@H]1OC(O)[C@@H](O)[C@@H](O)[C@@H]1O
- (alpha-D-mannosyl)7-beta-D-mannosyl-diacetylchitobiosyl-L-asparagine, isoform B (protein) (MNXM6539; biggM:m7masnB)
- (alpha-D-mannosyl)8-beta-D-mannosyl-diacetylchitobiosyl-L-asparagine (protein) (MNXM6015; biggM:m8masn)
- H2O (WATER; mnx:WATER), H2O, charge 0, SMILES [H]O[H]

The same reaction in each source database:
- BiGG MM8Ber (Mannosyl-oligosaccharide 1,2-alpha-mannosidase, endoplasmic reticulum): (alpha-D-mannosyl)7-beta-D-mannosyl-diacetylchitobiosyl-L-asparagine, isoform B (protein) + D-Mannose = H2O H2O + (alpha-D-mannosyl)8-beta-D-mannosyl-diacetylchitobiosyl-L-asparagine (protein)
